# CDC2-PCNA-CCNB1-GADD45B complex

Organism: Homo sapiens

## Regulation
CDC2-PCNA-CCNB1-GADD45B complex activates (+) [G1/S-specific cyclin-D1:Cyclin-dependent kinase 4:Proliferating cell nuclear antigen]

## Subunits
G2/mitotic-specific cyclin-B1 (CCNB1, UniProt P14635). Essential for the control of the cell cycle at the G2/M (mitosis) transition.
Cell division protein kinase 1 (CDK1, UniProt P06493), EC 2.7.11.22; 2.7.11.23. Plays a key role in the control of the eukaryotic cell cycle. It is required in higher cells for entry into S-phase and mitosis. p34 is a component of the kinase complex that phosphorylates the repetitive C-terminus of RNA polymerase II
Growth arrest and DNA damage-inducible protein GADD45 beta (GADD45B, UniProt O75293). Involved in the regulation of growth and apoptosis. Mediates activation of stress-responsive MTK1/MEKK4 MAPKKK.
Proliferating cell nuclear antigen (PCNA, UniProt P12004)